CellML model, repository ModelEngineering/ExplorerSB: Model Status

Publication: PMID 18983865

Made in COR. Model runs in OpenCell to recreate results from figure 3c in published paper. This is the dexamethasone version of the experiment.
ABSTRACT: Drug biotransformation is one of the most important parameters of preclinical screening tests for the registration of new drug candidates. Conventional existing tests rely on nonhuman models which deliver an incomplete metabolic profile of drugs due to the lack of proper CYP450 expression as seen in human liver in vivo. In order to overcome this limitation, we used an organotypical model of human primary hepatocytes for the biotransformation of the drug diazepam with special reference to metabolites in both the cell matrix phase and supernatant and its interaction of three inducers (phenobarbital, dexamethasone, aroclor 1254) in different time responses (1, 2, 4, 8, 24 h). Phenobarbital showed the strongest inducing effect in generating desmethyldiazepam and induced up to a 150 fold increase in oxazepam-content which correlates with the increased availability of the precursor metabolites (temazepam and desmethyldiazepam). Aroclor 1254 and dexamethasone had the strongest inducing effect on temazepam and the second strongest on oxazepam. The strong and overlapping inductive role of phenobarbital strengthens the participation of CYP2B6 and CYP3A in diazepam N-demethylation and CYP3A in temazepam formation. Aroclor 1254 preferentially generated temazepam due to the interaction with CYP3A and potentially CYP2C19. In parallel we represented these data in the form of a mathematical model with two compartments explaining the dynamics of diazepam metabolism with the effect of these other inducers in human primary hepatocytes. The model consists of ten differential equations, with one for each concentration c(i,j) (i=diazepam, temazepam, desmethyldiazepam, oxazepam, other metabolites) and one for each compartment (j= cell matrix phase, supernatant), respectively. The parameters p(k) (k=1, 2, 3, 4, 13) are rate constants describing the biotransformation of diazepam and its metabolites and the other parameters (k=5, 6, 7, 8, 9, 10, 11, 12, 14, 15) explain the concentration changes in the two compartments.
The complete original paper reference is cited below:
Two compartment model of diazepam biotransformation in an organotypical culture of primary human hepatocytes, Ali Acikgoz et al, 2009, Toxicology and applied pharmacology, 234, 179-191. PubMed ID: 18983865

Component c11
  values: c11 = 10000 per millilitre
  d(c11)/dtime = (-p1) * c11 - p2 * c11 - p5 * c11 + p6 * c12
Component c21
  values: c21 = 0 per millilitre
  d(c21)/dtime = p1 * c11 - p4 * c21 - p11 * c21 + p12 * c22
Component c31
  values: c31 = 0 per millilitre
  d(c31)/dtime = p2 * c11 - p3 * c31 - p7 * c31 + p8 * c32
Component c41
  values: c41 = 0 per millilitre
  d(c41)/dtime = p3 * c31 + p4 * c21 - p9 * c41 + p10 * c42
Component c51
  values: c51 = 0 per millilitre
  d(c51)/dtime = p13 * c11 - p14 * c51 + p15 * c52
Component c12
  values: c12 = 12000 per millilitre
  d(c12)/dtime = p5 * c11 - p6 * c12
Component c22
  values: c22 = 0 per millilitre
  d(c22)/dtime = p11 * c21 - p12 * c22
Component c32
  values: c32 = 0 per millilitre
  d(c32)/dtime = p7 * c31 - p8 * c32
Component c42
  values: c42 = 0 per millilitre
  d(c42)/dtime = p9 * c41 - p10 * c42
Component c52
  values: c52 = 0 per millilitre
  d(c52)/dtime = p14 * c51 - p15 * c52
Component model_parameters
  values: p1 = 0.019538 per hour, p2 = 0.018813 per hour, p3 = 0.007776 per hour, p4 = 0.023533 per hour, p5 = 6.28403 per hour, p6 = 7.46344 per hour, p7 = 1.27863 per hour, p8 = 2.00311 per hour, p9 = 6.97366 per hour, p10 = 7.84913 per hour, p11 = 3.9344 per hour, p12 = 4.1673 per hour, p13 = 0.039758 per hour, p14 = 0.361026 per hour, p15 = 0.119765 per hour